Abbreviated pathway for the biosynthesis and metabolism of Orn in plants in connection to polyamines, amino acids, TCA cycle metabolites, and alkaloids
Glutamate, Ornithine, Arginine, Proline, and Polyamine Metabolic Interactions: The Pathway Is Regulated at the Post-Transcriptional Level. Rajtilak Majumdar, et al. Front Plant Sci. 2016;7:78. PMC4754450, F1

Abbreviated pathway for the biosynthesis and metabolism of Orn in plants in connection to polyamines, amino acids, TCA cycle metabolites, and alkaloids. Abbreviations and EC numbers of the enzymes: ADC, arginine decarboxylase (EC 4.1.1.19); AL, argininosuccinate lyase (EC 4.3.2.1); AS, argininosuccinate synthase (EC 6.3.4.5); CPS (CARA and CARB, carbamoylphosphate synthetase (EC 6.3.5.5); DAO, diamine oxidase (EC 1.4.3.22); GAD, glutamate decarboxylase (EC 4.1.1.15); NAGK, N-acetylglutamate kinase (EC 2.7.2.8); NAGPR, N-acetylglutamate-5-phosphate reductase (EC 1.2.1.38); NAGS, N-acetylglutamate synthase (EC 2.3.1.1); NAOAT, N-acetylornithine aminotransferase (EC 2.6.1.11); NAOD, N-acetylornithine deacetylase (EC 3.5.1.16); NAOGAcT, N2-Acetylornithine:Glu-acetyl transferase or ArgJ (EC 2.3.1.35); OAT, ornithine δ-aminotransferase (EC 2.6.1.13); ODC, ornithine decarboxylase (EC 4.1.1.17); OTC, ornithine transcarbamoylase (EC 2.1.3.3); ProDH, proline dehydrogenase (EC 1.5.99.8); P5CDH, Δ1-pyrroline-5-carboxylate dehydrogenase (EC 1.5.1.12); P5CR, Δ1-pyrroline-5-carboxylate reductase (EC 1.5.1.2); P5CS, Δ1-pyrroline-5-carboxylate synthetase (EC 2.7.2.11/1.2.1.41); SAMDC, S-adenosylmethionine decarboxylase (EC 4.1.1.50); SPDS, spermidine synthase (EC 2.5.1.16); PAO, polyamine oxidase (EC 1.5.3.11); SPMS, spermine synthase (EC 2.5.1.22). Modified from Majumdar et al. ().

Automatic matches of the figure's words to Homo sapiens gene names (unchecked): NAGS, NAGK, PRODH, OAT, DAO, OTC
